# Fndc5
Organism: Mus musculus
Protein name: Fibronectin type III domain-containing protein 5

Receptors in cell-cell communication lists:
Itgav (Integrin alpha-V): listed by ConnectomeDB2025, LIANA mouse consensus; PMID 30550785
Itgb5 (Integrin beta-5): listed by ConnectomeDB2025, LIANA mouse consensus; PMID 30550785